One subsystem of iECDH1ME8569_1439, a genome-scale metabolic model of Escherichia coli DH1: 12 reactions and 14 genes.
The model file names no subsystems; reactions are grouped by the subsystem or pathway that their identifiers have in BiGG, VMH, KEGG or MetaCyc, so a group may be only a fragment of its pathway.

1. Glucose 6-phosphate dehydrogenase, EC 1.1.1.363, 1.1.1.49
   D-Glucose 6-phosphate + NADP+ ⇌ 6-phospho-D-glucono-1,5-lactone + H+ + NADPH  (cytosol)
   Genes: zwf [ECDH1ME8569_1798]
   Rhea 15842, 15843; KEGG R00835; MetaNetX MNXR99907

2. 6-phosphogluconolactonase, EC 3.1.1.31
   6-phospho-D-glucono-1,5-lactone + H2O → 6-Phospho-D-gluconate + H+  (cytosol)
   Genes: ybhE [ECDH1ME8569_0720]
   Rhea 12559, 12556; KEGG R02035; MetaNetX MNXR102539

3. 6-phosphogluconate dehydratase, EC 4.2.1.12
   6-Phospho-D-gluconate → 2-Dehydro-3-deoxy-D-gluconate 6-phosphate + H2O  (cytosol)
   Genes: edd [ECDH1ME8569_1797]
   Rhea 17280, 17278; KEGG R02036; MetaNetX MNXR97898

4. 2-dehydro-3-deoxy-phosphogluconate aldolase, EC 4.1.2.14, 4.1.2.55
   2-Dehydro-3-deoxy-D-gluconate 6-phosphate → Glyceraldehyde 3-phosphate + Pyruvate  (cytosol)
   Genes: eda [ECDH1ME8569_1796]
   Rhea 17092, 17091; KEGG R05605; MetaNetX MNXR97897

5. Transketolase, EC 2.2.1.1
   Alpha-D-Ribose 5-phosphate + D-Xylulose 5-phosphate ⇌ Glyceraldehyde 3-phosphate + Sedoheptulose 7-phosphate  (cytosol)
   Genes: tktB [ECDH1ME8569_2390]
   MetaNetX MNXR104868

6. Transketolase, EC 2.2.1.1
   D-Erythrose 4-phosphate + D-Xylulose 5-phosphate ⇌ D-Fructose 6-phosphate + Glyceraldehyde 3-phosphate  (cytosol)
   Genes: tktB [ECDH1ME8569_2390]
   Rhea 27627, 27628; KEGG R01830; MetaNetX MNXR104869

7. Transaldolase, EC 2.2.1.2
   Glyceraldehyde 3-phosphate + Sedoheptulose 7-phosphate ⇌ D-Erythrose 4-phosphate + D-Fructose 6-phosphate  (cytosol)
   Genes: talA [ECDH1ME8569_2389] or talB [ECDH1ME8569_0008]
   Rhea 17056, 17055; KEGG R01827; MetaNetX MNXR104715

8. Sedoheptulose 1,7-bisphosphate D-glyceraldehyde-3-phosphate-lyase, EC 4.1.2.13
   Sedoheptulose 1,7-bisphosphate ⇌ Dihydroxyacetone phosphate + D-Erythrose 4-phosphate  (cytosol)
   Genes: fbaA [ECDH1ME8569_2826]
   Rhea 30167, 30170; KEGG R01829; MetaNetX MNXR99461

9. Phosphofructokinase (s7p), EC 2.7.1.11
   ATP + Sedoheptulose 7-phosphate → ADP + H+ + Sedoheptulose 1,7-bisphosphate  (cytosol)
   Genes: pfkA [ECDH1ME8569_3785]
   Rhea 31445, 31446; KEGG R01843; MetaNetX MNXR102510

10. Phosphogluconate dehydrogenase, EC 1.1.1.44, 1.1.1.351
   6-Phospho-D-gluconate + NADP+ → CO2 + NADPH + D-Ribulose 5-phosphate  (cytosol)
   Genes: gnd [ECDH1ME8569_1965]
   Rhea 10116, 10117; KEGG R01528; MetaNetX MNXR100389

11. Ribulose 5-phosphate 3-epimerase, EC 5.1.3.1
   D-Ribulose 5-phosphate ⇌ D-Xylulose 5-phosphate  (cytosol)
   Genes: sgcE [ECDH1ME8569_4158] or rpe [ECDH1ME8569_3265]
   Rhea 13677, 13680; KEGG R01529; MetaNetX MNXR104083

12. Ribose-5-phosphate isomerase, EC 5.3.1.6
   Alpha-D-Ribose 5-phosphate ⇌ D-Ribulose 5-phosphate  (cytosol)
   Genes: rpiA [ECDH1ME8569_2815] or rpiB [ECDH1ME8569_3949]
   MetaNetX MNXR104084

Subsystem: Pentose phosphate pathway